# DNMT3L (DNA methyltransferase 3 like)

Organism: Homo sapiens
Source: CollecTRI
Content: signed transcription factor to target gene interactions collected from curated and text-mined resources

Repressed targets (1):
- TDG (thymine DNA glycosylase): TRRUST; PMID 20428781

Targets with no sign in the literature, counted as activated by default (3):
- DNMT3A (DNA methyltransferase 3 alpha): ExTRI; PMID 18544626
- DNMT3B (DNA methyltransferase 3 beta): ExTRI; PMID 18544626
- DNMT3L (DNA methyltransferase 3 like): ExTRI; PMID 18544626, 20018712
